MNXR193592: reaction in the MetaNetX namespace

Reaction: D-galactose + an alpha-L-Fuc-(1->2)-beta-D-Gal-(1->3)-beta-D-GlcNAc derivative = a B type 1 histo-blood group antigen + H2O
Not balanced or not checked.
Compounds:
- D-galactose (MNXM1108176; chebi:4139), C6H12O6, charge 0, SMILES OC[C@H]1OC(O)[C@H](O)[C@@H](O)[C@H]1O
- an alpha-L-Fuc-(1->2)-beta-D-Gal-(1->3)-beta-D-GlcNAc derivative (MNXM163303; chebi:133509), C20H34NO15*, charge 0, SMILES [*]O[C@@H]1O[C@H](CO)[C@@H](O)[C@H](O[C@@H]2O[C@H](CO)[C@H](O)[C@H](O)[C@H]2O[C@@H]2O[C@@H](C)[C@@H](O)[C@@H](O)[C@@H]2O)[C@H]1NC(C)=O
- a B type 1 histo-blood group antigen (MNXM164449; metacycM:Type-1-B-antigen), C26H44NO20*, charge 0, SMILES [*]O[C@@H]1O[C@H](CO)[C@@H](O)[C@H](O[C@@H]2O[C@H](CO)[C@H](O)[C@H](O[C@H]3O[C@H](CO)[C@H](O)[C@H](O)[C@H]3O)[C@H]2O[C@@H]2O[C@@H](C)[C@@H](O)[C@@H](O)[C@@H]2O)[C@H]1NC(C)=O
- H2O (WATER; mnx:WATER), H2O, charge 0, SMILES [H]O[H]
EC numbers: 3.2.1.M26; 3.2.1.M27

The same reaction in each source database:
- MetaCyc RXN-21994: a B type 1 histo-blood group antigen + H2O => D-galactopyranose + an H type 1 histo-blood group antigen
